Type: synthetic organic

Targets:
1. c-ros oncogene 1, receptor tyrosine kinase [ROS1] (inhibitor, inhibition, selective; pIC50 9.4; human; PMID 42030931)
2. c-ros oncogene 1, receptor tyrosine kinase [ROS1] (inhibitor, inhibition, selective; pIC50 9.5; human; PMID 42030931)

Ligand: fudotinib